a trans-delta2-cis,cis-delta15,33-C52:3-[acp] (cpd28622) in ModelSEED biochemistry

formula C66H122N3O9PR2S, charge 0; SMILES *[NH2+][C@@H](COP(=O)([O-])OCC(C)(C)[C@@H](O)C(=O)NCCC(=O)NCCSC(=O)/C=C/CCCCCCCCCCC/C=C\CCCCCCCCCCCCCCCC/C=C\CCCCCCCCCCCCCCCCCC)C(*)=O

Synonyms: trans-D2-cis-cis-D15-33-C52-3-ACPs

MetaCyc trans-D2-cis-cis-D15-33-C52-3-ACPs

Formed in:
- a cis,cis-delta15,33-3-hydroxyC52:2-[acp] <=> H2O + a trans-delta2-cis,cis-delta15,33-C52:3-[acp] (rxn26554)
Consumed in:
- NADH + H+ + a trans-delta2-cis,cis-delta15,33-C52:3-[acp] <=> NAD + a cis,cis-delta15,33-C52:2-[acp] (rxn26557, EC 1.3.1.10)